Operon: nadC
Organism: Escherichia coli K-12 MG1655
Source: RegulonDB 14.5
Location: 117752-118645, reverse strand
Promoter sequences: the transcription start is the capital letter

Genes in order:
1. nadC (b0109): quinolinate phosphoribosyltransferase (decarboxylating)

Transcription units:
- nadC, from promoter nadCp, start -18 from nadC, sequence ccttatatgtggtgctaatacccggttcagagtagcatgtttctaccttatgattcgttaGctatctggagttttaacatg; activated by CRP-cyclic-AMP. Weak evidence, PMID 31964733.
